A biochemical reaction

## Equation
Coenzyme B + 2-(Methylthio)ethanesulfonate <=> Coenzyme M 7-mercaptoheptanoylthreonine-phosphate heterodisulfide + Methane

## Compounds
  Methane (C01438, CH4)
  2-(Methylthio)ethanesulfonate (C03920, C3H8O3S2)
  Coenzyme B (C04628, C11H22NO7PS)
  Coenzyme M 7-mercaptoheptanoylthreonine-phosphate heterodisulfide (C04832, C13H26NO10PS3)

## Substrate-product pairs
  Coenzyme B / Coenzyme M 7-mercaptoheptanoylthreonine-phosphate heterodisulfide (RC00011)
  Methane / 2-(Methylthio)ethanesulfonate (RC01542)

## Pathways
  Methane metabolism (map00680)
  Metabolic pathways (map01100)
  Microbial metabolism in diverse environments (map01120)
  Carbon metabolism (map01200)

## Modules
  Methanogenesis, methanol => methane (M00356)
  Methanogenesis, acetate => methane (M00357)
  Methanogenesis, methylamine/dimethylamine/trimethylamine => methane (M00563)
  Methanogenesis, CO2 => methane (M00567)

Name of this reaction: 2-(methylthio)ethanesulfonate:N-(7-thioheptanoyl)-3-O-phosphothreonine S-(2-sulfoethyl)thiotransferase
KEGG reaction R04541

## Enzymes
  coenzyme-B sulfoethylthiotransferase (EC 2.8.4.1)

## Orthologs
  methyl-coenzyme M reductase alpha subunit (mcrA, K00399)
  methyl-coenzyme M reductase beta subunit (mcrB, K00401)
  methyl-coenzyme M reductase gamma subunit (mcrG, K00402)

## Cross-references
  RHEA: 12535
